hspa8 (ZFIN:ZDB-GENE-990415-92)
GO-CAM causal activity model. Organism: Danio rerio.

Annotated activities:
- hspa8 acts causally upstream of or within positive regulation of receptor-mediated endocytosis [PMID 24466061]
- hspa8 acts causally upstream of or within protein localization to early endosome [PMID 24466061]
- hspa8 acts causally upstream of or within fin regeneration [PMID 22278371]
- hspa8 acts causally upstream of or within regulation of fibroblast growth factor receptor signaling pathway [PMID 24466061]